# Solute carrier family 15 member 2 (gene SLC15A2, UniProt Q16348, HMDBP02916, locus 3q13.33); also called Kidney H(+)/peptide cotransporter, Oligopeptide transporter, kidney isoform, Peptide transporter 2

Organism: Homo sapiens
Type: transporter
Location: Membrane; Multi-pass membrane protein
General function: Involved in transporter activity
Specific function: Proton-coupled intake of oligopeptides of 2 to 4 amino acids with a preference for dipeptides
Domains: PTR2 (PF00854)

## Associated metabolites
Carnosine (PMID 11474785); Ramipril (PMID 18713951); Cefmetazole (PMID 15567297); Ampicillin (PMID 9374833, 15567297); Ceftazidime (PMID 10636865, 15567297); Loracarbef (PMID 8552623); Cefalotin (PMID 15567297); Dicloxacillin (PMID 15567297); Fosinopril (PMID 18713951); Cefotaxime (PMID 15567297); Trandolapril (PMID 18713951); Cefdinir (PMID 9092716, 9374833); Benazepril (PMID 18713951); Cephalexin (PMID 7756356, 7592745, 9374833, 15567297); Valaciclovir (PMID 9610386, 10525090); Cefixime (PMID 9092716, 9374833, 15567297); 2-Hydroxychlorpropamide (PMID 10748266); Moexipril (PMID 18713951); Oxacillin (PMID 15567297); Nateglinide (PMID 10748266); Perindopril (PMID 18713951); Cefaclor (PMID 15567297); Quinapril (PMID 18713951); Cyclacillin (PMID 7592745, 9374833, 15567297); Glyburide (PMID 10578127); Penicillin G (PMID 15567297); Amoxicillin (PMID 9374833, 15567297); Cefuroxime (PMID 15567297); Tolbutamide (PMID 10748266); Cefadroxil (PMID 7592745, 9374833, 15567297); Cloxacillin (PMID 15567297); Ceftriaxone (PMID 15567297); Cefradine (PMID 9374833); Cilazapril (PMID 18713951); Spirapril (PMID 18713951); Cefepime (PMID 10636865, 15567297); Ceftibuten (PMID 9092716, 9374833, 15567297); Azidocillin (PMID 9374833, 15567297)

## Gene Ontology
Component: membrane; integral to membrane; intrinsic to membrane; membrane part; cell part
Function: peptide transporter activity; transporter activity; substrate-specific transporter activity; oligopeptide transporter activity
Process: oligopeptide transport; peptide transport; transport; establishment of localization

## References
PMID 14702039, PMID 7756356